EC 1.14.14.68: syn-pimaradiene 3-monooxygenase

Reaction catalysed:
- 9beta-pimara-7,15-diene + reduced [NADPH--hemoprotein reductase] + O2 = 9beta-pimara-7,15-diene-3beta-ol + oxidized [NADPH--hemoprotein reductase] + H2O + H(+)
Other names: CYP701A8
Comments:
- A cytochrome P450 (heme-thiolate) protein isolated from rice, Oryza sativa.
Class: Oxidoreductases (EC 1.-.-.-) > Acting on paired donors, with incorporation or reduction of molecular oxygen. The oxygen incorporated need not be derived from O2 (EC 1.14.-.-) > With reduced flavin or flavoprotein as one donor, and incorporation of one atom of oxygen (EC 1.14.14.-)
Rhea reactions: 9beta-pimara-7,15-diene + reduced [NADPH--hemoprotein reductase] + O2 = 9beta-pimara-7,15-diene-3beta-ol + oxidized [NADPH--hemoprotein reductase] + H2O + H(+) (RHEA:55472)
Cofactors recorded on its proteins: heme (1)

Swiss-Prot proteins (1 in 1 organisms):
- Oryza sativa subsp. japonica (Rice): CYP701A8 (Q0DBF4)
